Pathway figure: Hidden Treasures: Macrophage Long Non-Coding RNAs in Lung Cancer Progression
Paper: Hidden Treasures: Macrophage Long Non-Coding RNAs in Lung Cancer Progression. Annika Karger, et al. Cancers (Basel). 2021 Aug;13(16):4127. PMC8392679, F3
Possible Homo sapiens genes, matched automatically to the figure's text: PTEN, GAS5, WNT3A, LINC00662, CTNNB1, TCF4, XIST, MDM2, NECAB3, GATA3, ARG1, CD163, MIR4319, GNAS-AS1
Possible Mus musculus genes, matched automatically to the figure's text: Pten, Gas5, Wnt3a, Ctnnb1, Mnm, Tcf4, Xist, Mdm2, Necab3, Gata3, Cd163, Gnasas1

Caption: Influence of lncRNAs on modulation of TAMs of lung cancer. 1: GAS5 binds miR-21 in macrophages, upregulating PTEN and ultimately leading to an increase of proinflammatory cytokine and chemokine markers such as TNF-a, IL-6, iNOS, and IL-12. 2: Xist expression is upregulated in anti-inflammatory macrophages by transcription factor TCF4 and increases production of IL-10, CD163, and Arg-1. 3: GNAS-AS1 acts as a miRNA sponge binding miR-433-3p and miR-4319, leading to the upregulation of GATA3 and NECAB3, promoting CD206, IL-10, and Arg-1. 4: lincRNA-p21 interacts with MDM2 and inhibits the p53 complex, repressing transcription of the p53-associated gene PUMA, upregulating IL-10, IL-4, and Arg-1 and downregulating TNFa, IL-6, and iNOS. 5: Linc00662 is found in lung cancer patient plasma exosomes, lung cancer cells, and anti-inflammatory macrophages, suggesting that linc00662 is secreted into exosomes by cancer cells, activating the Wnt/ß-catenin signaling pathway in macrophages, training them to an anti-inflammatory M2 phenotype, and increasing CD163, IL-10, and Arg-1.
